Curated chemical-gene interactions, Comparative Toxicogenomics Database
Organism: Meriones unguiculatus

The compound results in increased expression of protein:
- ESR1 (PMID 31753310)

Effects on cell and tissue processes:
- [Mineral Oil results in increased estrogen biosynthetic process] which results in increased abundance of the compound, in Serum (PMID 31568827)
- the compound results in increased negative regulation of estradiol secretion, in Blood (PMID 31753310)

Compound: Estradiol (MeSH D004958)
